Pathway figure: Prostate cancer pathway
Paper: Based on network pharmacology and molecular docking to predict the mechanism of Huangqi in the treatment of castration-resistant prostate cancer. Zesen Lin, et al. PLoS One. 2022;17(5):e0263291. PMC9122509, F6
Candidate Homo sapiens genes, from OCR of the figure and alias matching: PDK1, TMPRSS2, AR, CDKN1B, PTEN, BAD, CYC1, CDK2, ERG, TF, PLAT, PLAU, BCL2

Caption: Prostate cancer pathway information generated by KEGG. The highlighted part of the pathways and protein nodes related to this research.
